MNXR113936: UDP-alpha-D-xylose:kaempferol 3-O-D-xylosyltransferase

Reaction: UDP (MNXM1102128) + H(+) (MNXM1) + kaempferol 3-O-beta-D-xyloside (MNXM527635) = UDP-alpha-D-xylose (MNXM1363954) + kaempferol (MNXM1672)
Mass and charge balanced.
EC numbers: 2.4.2.56 (kaempferol 3-O-xylosyltransferase)

The same reaction in each source database:
- KEGG R10609 (UDP-alpha-D-xylose:kaempferol 3-O-D-xylosyltransferase): UDP-D-xylose + Kaempferol <=> UDP + Kaempferol 3-O-beta-D-xyloside
- MetaCyc RXN-14702: UDP-alpha-D-xylose + kaempferol = UDP + kaempferol 3-O-beta-D-xyloside + H+
- Rhea 22244: kaempferol + UDP-alpha-D-xylose = kaempferol 3-O-beta-D-xyloside + UDP + H(+)
- ModelSEED rxn40359 (UDP-alpha-D-xylose:kaempferol 3-O-D-xylosyltransferase): UDP-xylose + Kaempferol = UDP + Kaempferol 3-O-beta-D-xyloside
